Relations of Homo sapiens ZNF235 in Comparative Toxicogenomics Database, through Pathway Commons
This database curates links between chemicals and genes. Its gene-to-gene pairs are inferred by rule, often only because both genes are linked to the same chemical, so the cited papers may not show a direct effect.

ZNF235 has its expression controlled by NOG [PMID 27188386].
ZNF235 is affected by CGP 52608 [PMID 28238834]; N(alpha)-methyl-L-tryptophan [PMID 31054353]; Resveratrol [PMID 23557933]; Zinc deficiency [PMID 16979875]; benzene [PMID 19162166]; benzo[a]pyrene [PMID 27901495]; bisphenol A [PMID 30816183, 31715268]; copper(II) sulfate [PMID 19549813]; dorsomorphin [PMID 27188386]; iron dichloride [PMID 35984750]; leflunomide [PMID 28988120]; methyl methanesulfonate [PMID 23649840]; phorbol 13-acetate 12-myristate [PMID 16979875]; sunitinib [PMID 31533062]; urethane [PMID 28818685]; valproic acid [PMID 23179753, 25979313, 26272509, 27188386].
ZNF235 is in a complex with RORA.